# Protocadherin gamma-A9 (gene PCDHGA9, UniProt Q9Y5G4, HMDBP07918, locus 5q31); also called PCDH-gamma-A9

Organism: Homo sapiens
Location: Cell membrane; Single-pass type I membrane protein
General function: Involved in calcium ion binding
Specific function: Potential calcium-dependent cell-adhesion protein. May be involved in the establishment and maintenance of specific neuronal connections in the brain
Domains: Cadherin (PF00028), Cadherin_2 (PF08266)

## Associated metabolites
Calcium

## Gene Ontology
Component: cell part; membrane; plasma membrane
Function: ion binding; cation binding; metal ion binding; binding; calcium ion binding
Process: cellular process; cell adhesion; cell-cell adhesion; homophilic cell adhesion

## References
PMID 15489334, PMID 10380929